RBX1
Organism: Homo sapiens
Modification: monoubiquitination
Protein name: E3 ubiquitin-protein ligase RBX1

Substrates and sites (the sources may list a subunit or partner of the modifying enzyme):
1. PLK1: Lys492 [SIGNOR; PMID 23455478]